Target: NXT1
Organism: Homo sapiens
Identifier: Q9UKK6
Protein name: NTF2-related export protein 1

Regulation collected from pathway and interaction resources:
1. XPO1 (Exportin-1) inhibits NXT1 [HPRD, Wang; PMID 11149927]
2. Signalling regulators without a cited paper, each activates NXT1: DDX19B+GLE1+NDC1+NUP107+NUP133+NUP155+NUP160+NUP188+NUP205+NUP210+NUP214+NUP35+NUP37+NUP43+NUP54+NUP58+NUP62+NUP85+NUP88+NUP93+POM121+RANBP2+SEH1L [KEGG-MEDICUS]
3. AR (Androgen receptor) regulates transcription of NXT1 [HTRIdb; PMID 20610535]
4. MYC (Myc proto-oncogene protein) induces transcription of NXT1 [ARACNe-GTEx, DoRothEA-A, HTRI, HTRIdb, RegNetwork, TRED, DoRothEA confidence A; PMID 12747840]
5. Transcription factors without a cited paper, each regulates transcription of NXT1: E2F4 [ARACNe-GTEx, PAZAR, RegNetwork, TRED, DoRothEA confidence A]
6. Binding partners, no direction known: NXF1 [BioGRID, HINT, HPRD, IntAct, Lit-BM-17, SPIKE; PMID 11256625, 11583626, 16314397, 17978099, 23299939, 25628361, 31263181, 33961781, 11073998, 16189514, 25416956, 16713569]; NXF3 [HINT, HPRD, HuRI, IntAct, SPIKE; PMID 33961781, 34133714, 11073998, 16189514, 19060904, 25416956, 31515488, 32296183]; STAU1 [HuRI, IntAct; PMID 25416956, 32296183]

Intercellular roles and location: intracellular